Enzyme: tryptophan 2'-dioxygenase
EC 1.13.99.3
Class: Oxidoreductases > Acting on single donors with incorporation of molecular oxygen (oxygenases) > Miscellaneous
Systematic name: L-tryptophan:oxygen 2'-oxidoreductase (side-chain-cleaving)
Also called: indole-3-alkane alpha-hydroxylase; tryptophan side-chain alpha,beta-oxidase; tryptophan side chain oxidase II; tryptophan side-chain oxidase; TSO; indolyl-3-alkan alpha-hydroxylase; tryptophan side chain oxidase type I; TSO I; TSO II; tryptophan side chain oxidase

[Reaction]
L-tryptophan + O2 = (indol-3-yl)glycolaldehyde + CO2 + NH3

[Reactions in KEGG]
L-Tryptophan + Oxygen <=> (Indol-3-yl)glycolaldehyde + Ammonia + CO2 (R00681)

[Substrates]
L-tryptophan; O2

[Products]
(indol-3-yl)glycolaldehyde; CO2; NH3

[Pathways]
Tryptophan metabolism (map00380)
Metabolic pathways (map01100)

[Comment]
A hemoprotein. Acts on a number of indole-3-alkane derivatives, oxidizing the 3-side-chain in the 2'-position. Best substrates were L-tryptophan and 5-hydroxy-L-tryptophan.

[History]
EC 1.13.99.3 created 1984

[References]
Roberts J and Rosenfeld HJ. Isolation, crystallization, and properties of indolyl-3-alkane alpha-hydroxylase. A novel tryptophan-metabolizing enzyme. J Biol Chem 252:2640-7 (1977) PMID:15994
Takai K et al. Crystalline hemoprotein from Pseudomonas that catalyzes oxidation of side chain of tryptophan and other indole derivatives. J Biol Chem 252:2648-56 (1977) PMID:15995
